chorismate synthase
EC 4.2.3.5
Class: Lyases > Carbon-oxygen lyases > Acting on phosphates
Systematic name: 5-O-(1-carboxyvinyl)-3-phosphoshikimate phosphate-lyase (chorismate-forming)
Also called: 5-O-(1-carboxyvinyl)-3-phosphoshikimate phosphate-lyase

Reaction
- 5-O-(1-carboxyvinyl)-3-phosphoshikimate = chorismate + phosphate

Reactions in KEGG
- 5-O-(1-Carboxyvinyl)-3-phosphoshikimate <=> Chorismate + Orthophosphate (R01714)

Substrates
- 5-O-(1-carboxyvinyl)-3-phosphoshikimate

Products
- chorismate; phosphate

Pathways
- Phenylalanine, tyrosine and tryptophan biosynthesis (map00400)
- Metabolic pathways (map01100)
- Biosynthesis of secondary metabolites (map01110)

Comment
- Requires FMN. The reaction goes via a radical mechanism that involves reduced FMN and its semiquinone (FMNH(.)). Shikimate is numbered so that the double-bond is between C-1 and C-2, but some earlier papers numbered the ring in the reverse direction.

Orthologs
- chorismate synthase (aroC, K01736): budding yeast ARO2; Arabidopsis EMB1144; E. coli aroC

History
- EC 4.2.3.5 created 1978 as EC 4.6.1.4, modified 1983, transferred 2000 to EC 4.2.3.5, modified 2002
